Reaction: 3 Hydroxy 6 phenylhexanoic acid + ATP + CoA = 3 Hydroxyphenylhexanoyl CoA + diphosphate + AMP
Not balanced or not checked.

The same reaction in each source database:
- BiGG: AMP C10H12N5O7P + Diphosphate + 3 Hydroxyphenylhexanoyl CoA = ATP C10H12N5O13P3 + Coenzyme A + 3 Hydroxy 6 phenylhexanoic acid

Names: R 3 Hydroxyacid Acyl CoA Synthetase Phenyl C60

Source identifiers: BiGG ACSPHACP60
MetaNetX MNXR154400
